Kinetic measurements of one enzymatic reaction
Penicillium janthinellum: penicillopepsin (EC 3.4.23.20).
  - forward direction; rate law Inhibition; recombinant; Ki(Pepstatin) 1e-11 M
Penicillium janthinellum: penicillopepsin (EC 3.4.23.20), pepA (P78735). Source: Penicillopepsin-JT2, a recombinant enzyme from Penicillium janthinellum and the contribution of a hydrogen bond in subsite S3 to k(cat) (PMID 10850809).
  - forward direction; inhibited by Pepstatin

Reaction: H2O + Trypsinogen <-> Trypsin + Val-Asp-Asp-Asp-Asp-Lys (SABIO-RK)